Acetyl Coenzyme A
Gallus gallus, Comparative Toxicogenomics Database, MeSH D000105

Interactions in context:
- LNAT protein affects the metabolism of Acetyl Coenzyme A (PMID 3595092)
